Pathway: molybdopterin biosynthesis
Organism: Shewanella denitrificans (strain OS217 / ATCC BAA-1090 / DSM 15013)

Class: Cofactor biosynthesis

Member: GTP 3',8-cyclase, gene moaA (Sden_0101), UniProt Q12T28, EC 4.1.99.22
  GTP + AH2 + S-adenosyl-L-methionine = (8S)-3',8-cyclo-7,8-dihydroguanosine 5'-triphosphate + 5'-deoxyadenosine + L-methionine + A + H(+) [RHEA:49576]
  Cofactors: [4Fe-4S] cluster
  Function: Catalyzes the cyclization of GTP to (8S)-3',8-cyclo-7,8-dihydroguanosine 5'-triphosphate.
  Evidence for the pathway: by sequence model
